S-arsorososulfanethiol-[arsenate reductase] (cpd45336) in ModelSEED biochemistry

formula C3H4AsNO2R2S, charge 0; SMILES *N[C@@H](CS[As]=O)C(*)=O

MetaCyc ArsC-S-As-OH

Formed in:
- H+ + Red-Glutaredoxins + S-glutathionyl-thiarsahydroxy-[arsenate reductase] <=> H2O + S-arsorososulfanethiol-[arsenate reductase] + a [glutaredoxin]-glutathione disulfide (rxn58205)
Consumed in:
- 2 H2O + S-arsorososulfanethiol-[arsenate reductase] <=> Arsenite + L-Cysteine-Desulfurases (rxn58463)